Caspases Cascade (SPIKE map) (part 2 of 2)

Organism: Homo sapiens

Caspases, the family of cysteine proteases whose proteolytic activity is the main mechanism by which apoptosis is executed, serve the core of a wide network of proteins that include activators, regulators, and substrates. Following death signals, caspases can be activated by the intrinsic mitochondrial-based pathway, in which internal death cues induce the formation of the apoptosome, a platform for activation of the apical initiator caspase-9, or by the extrinsic pathway, in which activation of death receptors by their extracellular ligands leads to DISC formation and activation of caspase-8 or 10. An additional mechanism for activating caspases involves the Piddosome, by which caspase-2 is activated. These inititator caspases in turn trigger a proteolyctic casacade leading to the activation of the effector caspases, especially caspase-3, which cleave numerous cellular substrates. This map details the physiologically relevant caspase substrates, and the particular cellular phenotypes that are induced by their cleavage. Several regulators modulate the activation steps, and caspases are directly inhibited by the IAP family of proteins. In addition to the initiator and effector caspases, a third sub-family exists, consisting of caspase-1 and its close relatives, which upon activation by the inflammasome, cleave various substrates, including cytoskines, that are involved in inflammatory responses.

69. Regulation_of_CASP7_on_PARP1_using_Proteolytic Processing (degradation): NonActive_PARP1 => Active_PARP1
   inhibitor: Active_CASP7
70. Regulation_of_CASP3_on_DFFA_using_Proteolytic Processing (degradation): NonActive_DFFA => Active_DFFA
   inhibitor: Active_CASP3
71. Regulation_of_CASP3_on_BIRC6_using_Proteolytic Processing (degradation): NonActive_BIRC6 => Active_BIRC6
   inhibitor: Active_CASP3
72. Regulation_of_CASP1_on_IL1B_using_Other: NonActive_IL1B => Active_IL1B
   catalyst: Active_CASP1
73. Regulation_of_CASP1_on_IL18_using_Other: NonActive_IL18 => Active_IL18
   catalyst: Active_CASP1
74. Regulation_of_DFFA_on_DFFB_using_Physical Interaction (conformational transition): NonActive_DFFB => Active_DFFB
   inhibitor: Active_DFFA
75. Regulation_of_BCL2L2_on_BAX_using_Physical Interaction (conformational transition): NonActive_BAX => Active_BAX
   inhibitor: Active_BCL2L2
76. Regulation_of_BIRC6_on_CASP7_using_Physical Interaction (conformational transition): NonActive_CASP7 => Active_CASP7
   inhibitor: Active_BIRC6
77. Regulation_of_NLRP1_on_apoptosome_using_Physical Interaction (conformational transition): NonActive_APAF1-CASP9 precursor => Active_APAF1-CASP9 precursor
   catalyst: Active_NLRP1
78. Regulation_of_CTNNB1_on_cytosk. stability_using_Other: cytosk. stability => cytosk. stability
   catalyst: Active_CTNNB1
79. Regulation_of_XIAP_on_CASP7_using_Physical Interaction (conformational transition): NonActive_CASP7 => Active_CASP7
   inhibitor: Active_XIAP
80. Regulation_of_CASP1_on_ENO1_using_Proteolytic Processing (degradation): NonActive_ENO1 => Active_ENO1
   inhibitor: Active_CASP1
81. Regulation_of_GORASP1_on_Golgi fragmentation_using_Other: Golgi fragmentation => Golgi fragmentation
   inhibitor: Active_GORASP1
82. Regulation_of_GAPDH_on_Glycolysis_using_Indirect: Glycolysis => Glycolysis
   catalyst: Active_GAPDH
83. Regulation_of_ENO1_on_Glycolysis_using_Indirect: Glycolysis => Glycolysis
   catalyst: Active_ENO1
84. Regulation_of_GOLGA3_on_Golgi fragmentation_using_Other: Golgi fragmentation => Golgi fragmentation
   inhibitor: Active_GOLGA3
85. Regulation_of_ALDOA_on_Glycolysis_using_Indirect: Glycolysis => Glycolysis
   catalyst: Active_ALDOA
86. Regulation_of_TPI1_on_Glycolysis_using_Indirect: Glycolysis => Glycolysis
   catalyst: Active_TPI1
87. Regulation_of_CASP1_on_TPI1_using_Proteolytic Processing (degradation): NonActive_TPI1 => Active_TPI1
   inhibitor: Active_CASP1
88. Regulation_of_f-actin_on_myosin II_using_Other: NonActive_myosin II => Active_myosin II
   catalyst: Active_filamentous actin
89. Regulation_of_GSN_on_f-actin_using_Other: NonActive_filamentous actin => Active_filamentous actin
   catalyst: Active_GSN
90. Regulation_of_f-actin_on_cell detachment_using_Other: Cell rounding and detachment => Cell rounding and detachment
   catalyst: Active_filamentous actin
91. Regulation_of_f-actin_on_cytosk. stability_using_Other: cytosk. stability => cytosk. stability
   catalyst: Active_filamentous actin
92. Regulation_of_CASP9_on_CASP3_using_Proteolytic Processing (degradation): NonActive_CASP3 => Active_CASP3
   catalyst: Active_CASP9
93. Regulation_of_BID_on_BAK1_using_Physical Interaction (conformational transition): NonActive_BAK1 => Active_BAK1
   catalyst: Active_BID
94. Regulation_of_CASP1_on_ALDOA_using_Proteolytic Processing (degradation): NonActive_ALDOA => Active_ALDOA
   inhibitor: Active_CASP1
95. Regulation_of_APAF1_on_CASP9_using_Physical Interaction (conformational transition): NonActive_CASP9 => Active_CASP9
   catalyst: Active_APAF1
96. Regulation_of_BID_on_BAX_using_Physical Interaction (conformational transition): NonActive_BAX => Active_BAX
   catalyst: Active_BID
97. Regulation_of_CASP8_on_CASP3_using_Proteolytic Processing (degradation): NonActive_CASP3 => Active_CASP3
   catalyst: Active_CASP8
98. Regulation_of_FADD_on_CASP8_using_Physical Interaction (conformational transition): NonActive_CASP8 => Active_CASP8
   catalyst: Active_FADD
99. Regulation_of_PARP1_on_DNA repair_using_Other: DNA repair => DNA repair
   catalyst: Active_PARP1
100. Regulation_of_RIPK1_on_FADD_using_Physical Interaction (conformational transition): NonActive_FADD => Active_FADD
   catalyst: Active_RIPK1
101. Regulation_of_FAS_on_FADD_using_Physical Interaction (conformational transition): NonActive_FADD => Active_FADD
   catalyst: Active_FAS
102. Regulation_of_FASLG_on_FAS_using_Physical Interaction (conformational transition): NonActive_FAS => Active_FAS
   catalyst: Active_FASLG
103. Regulation_of_cytosk. stability_on_membrane blebbing_using_Other: membrane blebbing => membrane blebbing
   inhibitor: cytosk. stability
104. Regulation_of_VIM_on_nuclear fragmentation_using_Other: nuclear fragmentation => nuclear fragmentation
   inhibitor: Active_VIM
105. Regulation_of_CASP8_on_CASP7_using_Other: NonActive_CASP7 => Active_CASP7
   catalyst: Active_CASP8
106. Regulation_of_LMNA_on_nuclear fragmentation_using_Other: nuclear fragmentation => nuclear fragmentation
   inhibitor: Active_LMNA
107. Regulation_of_CASP8_on_BID_using_Proteolytic Processing (degradation): NonActive_BID => Active_BID
   catalyst: Active_CASP8
108. Regulation_of_cytosk. stability_on_cellular fragmentation_using_Other: cellular fragmentation => cellular fragmentation
   inhibitor: cytosk. stability
109. Regulation_of_CASP8_on_RIPK1_using_Proteolytic Processing (degradation): NonActive_RIPK1 => Active_RIPK1
   inhibitor: Active_CASP8
110. Regulation_of_myosin II_on_nuclear fragmentation_using_Other: nuclear fragmentation => nuclear fragmentation
   catalyst: Active_myosin II
111. Regulation_of_BAK1_on_CYCS_using_Indirect: NonActive_CYCS => Active_CYCS
   catalyst: Active_BAK1
112. Regulation_of_NUMA1_on_nuclear fragmentation_using_Other: nuclear fragmentation => nuclear fragmentation
   inhibitor: Active_NUMA1
113. Regulation_of_CASP9_on_CASP7_using_Proteolytic Processing (degradation): NonActive_CASP7 => Active_CASP7
   catalyst: Active_CASP9
114. Regulation_of_CASP3_on_PRKDC_using_Protein Degradation (degradation): NonActive_PRKDC => Active_PRKDC
   catalyst: Active_CASP3
115. Regulation_of_TNFRSF1A_on_RIPK1_using_Physical Interaction (conformational transition): NonActive_RIPK1 => Active_RIPK1
   catalyst: Active_TNFRSF1A
116. Regulation_of_TNFRSF1A_on_TRADD_using_Physical Interaction (conformational transition): NonActive_TRADD => Active_TRADD
   catalyst: Active_TNFRSF1A
117. Regulation_of_CASP3_on_GSN_using_Proteolytic Processing (degradation): NonActive_GSN => Active_GSN
   catalyst: Active_CASP3
118. Regulation_of_CARD8_on_CASP9_using_Physical Interaction (conformational transition): NonActive_CASP9 => Active_CASP9
   inhibitor: Active_CARD8
119. Regulation_of_CARD8_on_CASP1_using_Physical Interaction (conformational transition): NonActive_CASP1 => Active_CASP1
   inhibitor: Active_CARD8
120. Regulation_of_BAX_on_ENDOG_using_Indirect: NonActive_ENDOG => Active_ENDOG
   catalyst: Active_BAX
121. Regulation_of_myosin II_on_membrane blebbing_using_Dephosphorylation (dephosphorylation): membrane blebbing => membrane blebbing
   catalyst: Active_myosin II
122. Regulation_of_CASP3_on_NUMA1_using_Proteolytic Processing (degradation): NonActive_NUMA1 => Active_NUMA1
   inhibitor: Active_CASP3
123. Regulation_of_CASP2_on_GOLGA3_using_Proteolytic Processing (degradation): NonActive_GOLGA3 => Active_GOLGA3
   inhibitor: Active_CASP2
124. Regulation_of_focal adhesion_on_membrane blebbing_using_Other: membrane blebbing => membrane blebbing
   inhibitor: Active_focal adhesion complex
125. Regulation_of_CASP6_on_LMNA_using_Proteolytic Processing (degradation): NonActive_LMNA => Active_LMNA
   inhibitor: Active_CASP6
126. Regulation_of_BAK1_on_ENDOG_using_Indirect: NonActive_ENDOG => Active_ENDOG
   catalyst: Active_BAK1
127. Regulation_of_focal adhesion_on_cell detachment_using_Other: Cell rounding and detachment => Cell rounding and detachment
   inhibitor: Active_focal adhesion complex
128. Regulation_of_TRADD_on_FADD_using_Physical Interaction (conformational transition): NonActive_FADD => Active_FADD
   catalyst: Active_TRADD
129. Regulation_of_CASP5_on_IL18_using_Other: NonActive_IL18 => Active_IL18
   catalyst: Active_CASP5
130. Regulation_of_CASP5_on_IL1B_using_Other: NonActive_IL1B => Active_IL1B
   catalyst: Active_CASP5
131. Regulation_of_TNF_on_TNFRSF1A_using_Physical Interaction (conformational transition): NonActive_TNFRSF1A => Active_TNFRSF1A
   catalyst: Active_TNF
132. Regulation_of_BIRC2_on_CASP9_using_Physical Interaction (conformational transition): NonActive_CASP9 => Active_CASP9
   inhibitor: Active_BIRC2
133. Regulation_of_CASP3_on_PSIP1_using_Proteolytic Processing (degradation): NonActive_PSIP1 => Active_PSIP1
   inhibitor: Active_CASP3
134. Regulation_of_BIRC2_on_CASP3_using_Physical Interaction (conformational transition): NonActive_CASP3 => Active_CASP3
   inhibitor: Active_BIRC2
135. Regulation_of_CASP3_on_PARP1_using_Proteolytic Processing (degradation): NonActive_PARP1 => Active_PARP1
   inhibitor: Active_CASP3
136. Regulation_of_CASP3_on_EIF4EBP1_using_Proteolytic Processing (degradation): NonActive_EIF4EBP1 => Active_EIF4EBP1
   inhibitor: Active_CASP3
137. Regulation_of_BID_on_BCL2L2_using_Physical Interaction (conformational transition): NonActive_BCL2L2 => Active_BCL2L2
   inhibitor: Active_BID
138. Regulation_of_SPTAN1_on_cytosk. stability_using_Other: cytosk. stability => cytosk. stability
   catalyst: Active_SPTAN1
139. Regulation_of_BCL2L11_on_BCL2_using_Physical Interaction (conformational transition): NonActive_BCL2 => Active_BCL2
   inhibitor: Active_BCL2L11
140. Regulation_of_CASP3_on_SPTAN1_using_Proteolytic Processing (degradation): NonActive_SPTAN1 => Active_SPTAN1
   inhibitor: Active_CASP3
141. Regulation_of_BID_on_BCL2L1_using_Physical Interaction (conformational transition): NonActive_BCL2L1 => Active_BCL2L1
   inhibitor: Active_BID
142. Regulation_of_CASP3_on_EIF4G1_using_Proteolytic Processing (degradation): NonActive_EIF4G1 => Active_EIF4G1
   inhibitor: Active_CASP3
143. Regulation_of_BCL2_on_BAK1_using_Physical Interaction (conformational transition): NonActive_BAK1 => Active_BAK1
   inhibitor: Active_BCL2
144. Regulation_of_CASP3_on_VIM_using_Proteolytic Processing (degradation): NonActive_VIM => Active_VIM
   inhibitor: Active_CASP3
145. Regulation_of_CASP3_on_BCAR1_using_Proteolytic Processing (degradation): NonActive_BCAR1 => Active_BCAR1
   inhibitor: Active_CASP3
146. Regulation_of_CASP3_on_CASP8_using_Proteolytic Processing (degradation): NonActive_CASP8 => Active_CASP8
   catalyst: Active_CASP3
147. Regulation_of_CASP3_on_EIF4G2_using_Proteolytic Processing (degradation): NonActive_EIF4G2 => Active_EIF4G2
   catalyst: Active_CASP3
148. Regulation_of_BCL2L11_on_BAK1_using_Physical Interaction (conformational transition): NonActive_BAK1 => Active_BAK1
   catalyst: Active_BCL2L11
149. Regulation_of_CASP3_on_CASP10_using_Proteolytic Processing (degradation): NonActive_CASP10 => Active_CASP10
   catalyst: Active_CASP3
150. Regulation_of_CASP3_on_EIF4G3_using_Proteolytic Processing (degradation): NonActive_EIF4G3 => Active_EIF4G3
   inhibitor: Active_CASP3
151. Regulation_of_BCL2L1_on_BAK1_using_Physical Interaction (conformational transition): NonActive_BAK1 => Active_BAK1
   inhibitor: Active_BCL2L1
152. Regulation_of_FADD_on_CASP10_using_Physical Interaction (conformational transition): NonActive_CASP10 => Active_CASP10
   catalyst: Active_FADD
153. Regulation_of_BAX_on_AIFM1_using_Indirect: NonActive_AIFM1 => Active_AIFM1
   catalyst: Active_BAX
154. Regulation_of_BAX_on_CYCS_using_Indirect: NonActive_CYCS => Active_CYCS
   catalyst: Active_BAX
155. Regulation_of_VIM_on_cytosk. stability_using_Other: cytosk. stability => cytosk. stability
   catalyst: Active_VIM
156. Regulation_of_CASP3_on_BCL2_using_Proteolytic Processing (degradation): NonActive_BCL2 => Active_BCL2
   inhibitor: Active_CASP3
157. Regulation_of_CFLAR_on_FADD_using_Physical Interaction (conformational transition): NonActive_FADD => Active_FADD
   inhibitor: Active_CFLAR
158. Regulation_of_CASP3_on_CASP6_using_Proteolytic Processing (degradation): NonActive_CASP6 => Active_CASP6
   catalyst: Active_CASP3
159. Regulation_of_BIRC5_on_CASP7_using_Physical Interaction (conformational transition): NonActive_CASP7 => Active_CASP7
   inhibitor: Active_BIRC5
160. Regulation_of_BIRC5_on_CASP3_using_Physical Interaction (conformational transition): NonActive_CASP3 => Active_CASP3
   inhibitor: Active_BIRC5
161. Regulation_of_CASP3_on_PXN_using_Proteolytic Processing (degradation): NonActive_PXN => Active_PXN
   inhibitor: Active_CASP3
162. Regulation_of_CASP3_on_PTK2_using_Proteolytic Processing (degradation): NonActive_PTK2 => Active_PTK2
   inhibitor: Active_CASP3
163. Regulation_of_AKT1_on_CASP9_using_Phosphorylation (phosphorylation): NonActive_CASP9 => Active_CASP9
   inhibitor: Active_AKT1
164. Regulation_of_LRDD_on_CRADD_using_Physical Interaction (conformational transition): NonActive_CRADD => Active_CRADD
   catalyst: Active_LRDD
165. Regulation_of_CRADD_on_RIPK1_using_Physical Interaction (conformational transition): NonActive_RIPK1 => Active_RIPK1
   catalyst: Active_CRADD
166. Regulation_of_CRADD_on_CASP2_using_Physical Interaction (conformational transition): NonActive_CASP2 => Active_CASP2
   catalyst: Active_CRADD
167. Regulation_of_TRADD_on_RIPK1_using_Physical Interaction (conformational transition): NonActive_RIPK1 => Active_RIPK1
   catalyst: Active_TRADD
168. Regulation_of_CASP3_on_CASP9_using_Proteolytic Processing (degradation): NonActive_CASP9 => Active_CASP9
   catalyst: Active_CASP3
169. Regulation_of_CASP10_on_BID_using_Proteolytic Processing (degradation): NonActive_BID => Active_BID
   catalyst: Active_CASP10
170. Regulation_of_BAD_on_BCL2_using_Physical Interaction (conformational transition): NonActive_BCL2 => Active_BCL2
   inhibitor: Active_BAD
171. Regulation_of_BCL2_on_BAX_using_Other: NonActive_BAX => Active_BAX
   inhibitor: Active_BCL2
172. Regulation_of_BCL2L1_on_BAX_using_Physical Interaction (conformational transition): NonActive_BAX => Active_BAX
   inhibitor: Active_BCL2L1
173. Regulation_of_CASP10_on_CASP3_using_Proteolytic Processing (degradation): NonActive_CASP3 => Active_CASP3
   catalyst: Active_CASP10
174. Regulation_of_ROCK1_on_MYL12A_using_Phosphorylation (phosphorylation): NonActive_MYL12A => Active_MYL12A
   catalyst: Active_ROCK1
175. Regulation_of_ROCK1_on_MYL5_using_Phosphorylation (phosphorylation): NonActive_MYL5 => Active_MYL5
   catalyst: Active_ROCK1
176. Regulation_of_ROCK1_on_MYL10_using_Phosphorylation (phosphorylation): NonActive_MYL10 => Active_MYL10
   catalyst: Active_ROCK1
177. Regulation_of_ROCK1_on_MYL12B_using_Phosphorylation (phosphorylation): NonActive_MYL12B => Active_MYL12B
   catalyst: Active_ROCK1
178. Regulation_of_ROCK1_on_MYL7_using_Phosphorylation (phosphorylation): NonActive_MYL7 => Active_MYL7
   catalyst: Active_ROCK1
179. Regulation_of_NFKBIA_on_NFkB_using_Physical Interaction (conformational transition): NonActive_Nuclear factor kappa-B => Active_Nuclear factor kappa-B
   inhibitor: Active_NFKBIA
180. Regulation_of_NFKBIB_on_NFkB_using_Physical Interaction (conformational transition): NonActive_Nuclear factor kappa-B => Active_Nuclear factor kappa-B
   inhibitor: Active_NFKBIB
181. Regulation_of_NFKBIE_on_NFkB_using_Physical Interaction (conformational transition): NonActive_Nuclear factor kappa-B => Active_Nuclear factor kappa-B
   inhibitor: Active_NFKBIE
182. Regulation_of_IKK_on_NFKBIA_using_Phosphorylation (phosphorylation): NonActive_NFKBIA => Active_NFKBIA
   inhibitor: Active_IKK complex
183. Regulation_of_IKK_on_NFKBIB_using_Phosphorylation (phosphorylation): NonActive_NFKBIB => Active_NFKBIB
   inhibitor: Active_IKK complex
184. Regulation_of_IKK_on_NFKBIE_using_Phosphorylation (phosphorylation): NonActive_NFKBIE => Active_NFKBIE
   inhibitor: Active_IKK complex
185. Regulation_of_DFFB_on_DNA fragmentation_using_Transcription Regulation (transcription): DNA fragmentation => DNA fragmentation
   catalyst: Active_DFFB
186. Regulation_of_ACIN1_on_chromatin condensation_using_Transcription Regulation (transcription): chromatin condensation => chromatin condensation
   catalyst: Active_ACIN1